Pathway figure: Molecular pathways and targets of the epithelial–mesenchymal transition
Paper: Hijacking the Hexosamine Biosynthetic Pathway to Promote EMT-Mediated Neoplastic Phenotypes. Kekoa Taparra, et al. Front Oncol. 2016;6:85. PMC4834358, F1
Automatic matches of the figure's words to Homo sapiens gene names (unchecked): SMO, PTCH1, ILK, GSK3B, TRAF6, CTNNB1, GLI1, HIF1A, CDH1, TWIST1, TWIST2, CDH2, ZEB1, ZEB2

Caption: Molecular pathways and targets of the epithelial–mesenchymal transition. (A) (1) One of the most well characterized EMT-inducing pathways is the transforming growth factor-β (TGF-β) family receptors capable of inducing PI3K–AKT, ERK MAPK, p38 MAPK, and JUN N-terminal kinase (JNK) pathways (activating pathways in blue; inactivating pathways in red). (2) The RAS–RAF–MEK–ERK MAPK pathway lies downstream of a number of growth factor activated receptor tyrosine kinases (RTKs) and activates a number of major EMT transcription factors (TFs). (3) Integrin signaling can have a multipronged effect on EMT by both interrupting critical epithelial adhesion molecules (e.g., E-cadherin) and antagonizing GSK3-β via the integrin-linked kinase (ILK)-AKT signaling, thus promoting EMT. (4) WNT signaling can also interfere with GSK3-β, thus stabilizing β-catenin to promote EMT transcriptional programs in cooperation with lymphoid enhancer-binding factor 1 (LEF1) and T-cell factor (TCF). (5) The Hedgehog (HH)-glioma 1 (GLI1) and (6) NOTCH pathway both can promote transcription of the EMT regulators. (7) Recently, a number of inflammatory pathways downstream of interleukin (IL) signaling (e.g., IL-6) have demonstrated the activation of the Janus-kinase (JAK)-signal transducer and activator of transcription 3 (STAT3) pathway, which in turn promotes EMT transcription factors. (8) Hypoxia is capable of activating a number of key components of EMT through the hypoxia-induced factor 1 (HIF1α). (B) Downstream of these signal transduction pathways leading to EMT are a variety of transcription factors with the ability to alter epithelial gene expression. As an epithelial plasticity program, many of the target genes altered include adhesion molecules. Known glycosylated proteins involved with EMT are denoted with an asterisk (*).
